Regulon: EF1410 regulon
Organism: Enterococcus faecalis V583
Source: RegPrecise 3
Regulator type: Transcription factor
Regulation mode: repressor
Size: 2 genes in 2 operons
Method: comparative genomics reconstruction; positions are relative to the first gene's start codon
Biological process: Sugar utilization
Regulator family: LacI
Regulator locus tag: EF1410
Regulog: EF1410 - Enterococcaceae

Regulated operons:
- EF1410. Site: AATTGTTATCGTTTACATCT at -119 (score 6.5). Genes: EF1410: Predicted transcriptional regulator, LacI family.
- EF1411. Site: AGATGTAAACGATAACAATT at -42 (score 6.5). Genes: EF1411: Predicted glycosyl hydrolase, family 4.
